Protein: APC (APC regulator of Wnt signaling pathway)
Species: Homo sapiens
Database: PhosphoSitePlus regulatory sites
Protein type: Motility/polarity/chemotaxis; Tumor suppressor
UniProt: P25054

Modified sites with a known effect (11):
- S1279 phosphorylation: SRCSSLSsLSSAEDE | domain APC_r | function: molecular association, regulation | process: transcription, altered | protein binding: CTNNB1 (induced) | PMID 11487578
- S1360 phosphorylation: EFSSGAKsPSKSGAQ | domain APC_u9 | process: cell cycle regulation | note: important for mitotic spindle anchoring to the cell cortex and orientation | PMID 19703905
- S1392 phosphorylation: SRCTSVSsLDSFESR | domain APC_r | process: transcription, altered | PMID 11487578
- S1501 phosphorylation: ESTPDGFsCSSSLSA | domain APC_r | function: phosphorylation | note: phosphorylation by GSK3 primes for S1504 and S1507 phosphorylation by CK1 | PMID 17910481
- S1505 phosphorylation: DGFSCSSsLSALSLD | domain APC_r | function: molecular association, regulation; phosphorylation | protein binding: CTNNB1 (induced) | note: phosphorylation by CK1 primes for S1501 phosphorylation by GSK3; based on acidic phospho-mimetic mutant | PMID 12628243; 17910481
- S1507 phosphorylation: FSCSSSLsALSLDEP | domain APC_r | function: molecular association, regulation; phosphorylation | protein binding: CTNNB1 (induced) | note: primes for phosphorylation of S1510 and S1507,  by CK1 and GSK3B respectively; based on acidic phospho-mimetic mutant | PMID 12628243; 17910481
- S1510 phosphorylation: SSSLSALsLDEPFIQ | function: phosphorylation | note: phosphorylation by CK1 primes for S1501 phosphorylation by GSK3 | PMID 17910481
- S2034 phosphorylation: LSSLSIDsEDDLLQE | domain SAMP | function: intracellular localization | PMID 11689703
- S2054 phosphorylation: MPKKKKPsRLKGDNE | function: intracellular localization | PMID 11050185; 11689703
- S2789 phosphorylation: TPFNYNPsPRKSSAD | domain EB1_binding | function: molecular association, regulation | protein binding: EB1 (disrupted) | PMID 15616574; 19632184
- S2793 phosphorylation: YNPSPRKsSADSTSA | domain EB1_binding | function: molecular association, regulation | protein binding: EB1 (disrupted) | PMID 19632184
